MNXR203584: reaction in the MetaNetX namespace

Reaction: FADH2 (MNXM1105762) + 2-oxooctanoate (MNXM15920) + 2 H(+) (MNXM1) = FAD (MNXM1364149) + (2R)-hydroxyoctanoate (MNXM481881)
Mass and charge balanced.
Compounds:
- FADH2 (MNXM1105762; chebi:58307), C27H33N9O15P2, charge -2, SMILES CC1=CC2=C(C=C1C)N(C[C@H](O)[C@H](O)[C@H](O)COP(=O)([O-])OP(=O)([O-])OC[C@H]1O[C@@H](N3C=NC4=C3N=CN=C4N)[C@H](O)[C@@H]1O)C1=C(N2)C(=O)NC(=O)N1
- 2-oxooctanoate (MNXM15920; chebi:176689), C8H13O3, charge -1, SMILES CCCCCCC(=O)C(=O)[O-]
- H(+) (MNXM1; mnx:PROTON), H, charge 1, SMILES [H+]
- FAD (MNXM1364149; chebi:57692), C27H33N9O15P2, charge 0, SMILES CC1=CC2=C(C=C1C)N(C[C@H](O)[C@H](O)[C@H](O)COP(=O)(O)OP(=O)(O)OC[C@H]1O[C@@H](N3C=NC4=C3N=CN=C4N)[C@H](O)[C@@H]1O)C1=NC(=O)NC(=O)C1=N2
- (2R)-hydroxyoctanoate (MNXM481881; chebi:232387), C8H15O3, charge -1, SMILES CCCCCC[C@@H](O)C(=O)[O-]

The same reaction in each source database:
- Rhea 82495: (2R)-hydroxyoctanoate + FAD + H(+) = 2-oxooctanoate + FADH2
